# References for The Splicing factor, Arginine/Serine-rich 19 (SCAF1) Family (TC 8.A.224)

Vercellino, I. and L.A. Sazanov. (2021). Structure and assembly of the mammalian mitochondrial supercomplex CIIICIV. Nature 598: 364-367.